Data on one enzyme class from the literature (BRENDA) (part 1 of 2)
Reaction: UDP-N-acetyl-alpha-D-glucosamine + H2O = N-acetyl-D-mannosamine + UDP
Reaction and mechanism in Homo sapiens: UDP-N-acetyl-alpha-D-glucosamine + H2O = N-acetyl-D-mannosamine + UDP (catalytic and regulatory mechanisms) [Ko 2018]
Natural substrates and products in Homo sapiens: UDP-N-acetyl-alpha-D-glucosamine + H2O -> N-acetyl-D-mannosamine + UDP [Moeller 2011, Yardeni 2011, Grover 2014a, Ko 2018, Grover 2014b, Harazi 2017, Chen 2016]; bifunctional enzyme UDP-N-acetylglucosamine-2-epimerase/N-acetylmannosamine kinase consisting of an N-terminal epimerase and a C-terminal kinase domain. The epimerase domain converts UDP-GlcNAc to ManNAc and the kinase domain phosphorylates ManNAc to ManNAc-P [Grover 2014a]; analysis of interaction between GNE and alpha-actinin 2, overview. Enzyme GNE shows a much higher affinity for alpha-actinin 2 than to alpha-actinin 1, protein-protein interaction, overview [Harazi 2017]
Activators (+) in Homo sapiens: the binding of UDP-GlcNAc to an allosteric site may stabilize the closed, active conformation of the enzyme, whereas the open form seems to be not active [Ko 2018]
Inhibitors (-) in Homo sapiens: CMP-Neu5Ac (feedback-inhibits the UDPGlcNAc 2-epimerase activity of GNE by binding to its allosteric site) [Yardeni 2011]; CMP-sialic acid (feedback inhibition) [Grover 2014a]; CMP-Neu5Ac (the downstream product CMP-Neu5Ac also acts as a feed-back inhibitor to regulate the GNE activity. The feedback inhibitor binds to the dimer-dimer interface and locks the tetramer into a tightly closed and inactive conformation. This is distinct from the activation mechanism of the non-hydrolyzing enzyme through a closed conformation) [Ko 2018]; UDP (allosteric inhibition of enzyme GNE) [Ko 2018]; CMP-Neu5Ac (feedback inhibition, cooperative binding mode and binding structure, overview) [Chen 2016]; UDP (the binding mode of UDP reveals unique interactions with the hydrolyzing epimerase, binding structure, overview. The base is sandwiched between the side chains of Arg19 and Phe287, while making two hydrogen bonds to the backbone of Val282. The two hydroxyl groups of ribose are hydrogen bonded to the side chains of Ser23 and Glu307. The diphosphate forms salt bridges to Arg19, Arg113 and Arg321. It also interacts with His220 and Asn253 through hydrogen bonds, as well as the two consecutive Ser301 and Ser302 at the N-terminus of helix alpha12) [Chen 2016]
KM in Homo sapiens: 0.0005 mM for UDP-N-acetyl-alpha-D-glucosamine (recombinant mutant D112A, pH 7.5, 37°C) [Chen 2016]; 0.0121 mM for UDP-N-acetyl-alpha-D-glucosamine (recombinant mutant S302A, pH 7.5, 37°C) [Chen 2016]; 0.0331 mM for UDP-N-acetyl-alpha-D-glucosamine (recombinant wild-type enzyme, pH 7.5, 37°C) [Chen 2016]
kcat in Homo sapiens: 0.076 s-1 for UDP-N-acetyl-alpha-D-glucosamine (recombinant mutant D112A, pH 7.5, 37°C) [Chen 2016]; 0.791 s-1 for UDP-N-acetyl-alpha-D-glucosamine (recombinant mutant S302A, pH 7.5, 37°C) [Chen 2016]; 11.8 s-1 for UDP-N-acetyl-alpha-D-glucosamine (recombinant wild-type enzyme, pH 7.5, 37°C) [Chen 2016]
kcat/KM in Homo sapiens: 65.4 mM-1 s-1 for UDP-N-acetyl-alpha-D-glucosamine (recombinant mutant S302A, pH 7.5, 37°C) [Chen 2016]; 152 mM-1 s-1 for UDP-N-acetyl-alpha-D-glucosamine (recombinant mutant D112A, pH 7.5, 37°C) [Chen 2016]; 356.5 mM-1 s-1 for UDP-N-acetyl-alpha-D-glucosamine (recombinant wild-type enzyme, pH 7.5, 37°C) [Chen 2016]
Function in Homo sapiens: metabolism (key enzyme in the sialic acid biosynthetic pathway) [Moeller 2011]; malfunction (isozymes hGNE3 and hGNE8 contain a 53-residue N-terminal deletion, epimerase enzymatic activity of isozymes GNE3 and GNE8 is likely absent, because the deleted fragment contains important substrate binding residues in homologous bacterial epimerases. Isozymes hGNE5-hGNE8 have a 53-residue deletion, which was assigned a role in substrate UDP-GlcNAc binding) [Yardeni 2011]; metabolism (the bifunctional enzyme UDP-GlcNAc 2-epimerase/ManNAc kinase, encoded by the GNE gene, catalyzes the first two committed, rate-limiting steps in the biosynthesis of N-acetylneuraminic acid. Two distinct human disorders, sialuria and hereditary inclusion body myopathy, are associated with predominantly missense mutations in GNE) [Yardeni 2011]; physiological function (UDP-GlcNAc 2-epimerase/ManNAc kinase catalyzes the first two committed steps in sialic acid synthesis. Isozyme hGNE1 is the ubiquitously expressed major isoform, while the isozymes hGNE2-hGNE8 isoforms are differentially expressed and may act as tissue-specific regulators of sialylation) [Yardeni 2011]; malfunction (hereditary inclusion body myopathy (GNE myopathy) is a neuromuscular disorder due to mutation in key sialic acid biosynthetic enzyme gene, GNE, D176V and V572L. Mutation in GNE affects beta1-integrin-mediated cell adhesion process in GNE mutant cells) [Grover 2014a]; physiological function (the enzyme is involved in sialic acid synthesis and other cellular functions, it plays a role in beta1-integrin-mediated cell adhesion, overview) [Grover 2014a]; malfunction (impaired feed-back inhibition of the enzyme by CMP-Neu5Ac to regulate the GNE activity can result in sialuria) [Ko 2018]; metabolism (the biosynthesis of sialic acids starts with hydrolytic epimerization of N-acetyl glucosamine (GlcNAc), catalyzed by UDP-GlcNAc 2-epimerase and producing N-acetyl mannosamine (ManNAc), which then reacts with phosphoenolpyruvate to form Neu5Ac. Whereas the substrate for non-hydrolyzing epimerase and hydrolyzing epimerase is the same, in this case, UDP-GlcNAc, the product of the former is UDP-ManNAc, and that of the latter is alpha-ManNAc plus UDP) [Ko 2018]; the binding of UDP-GlcNAc to an allosteric site may stabilize the closed, active conformation of the enzyme, whereas the open form seems to be not active. Residue D143 is essential for catalytic activity [Ko 2018]; malfunction (hereditary inclusion body myopathy (GNE myopathy) is a neuromuscular disorder due to mutation in key sialic acid biosynthetic enzyme, GNE. The subcellular distribution of recombinant GNE and its mutant shows differential localization in the cell. The enzyme mutation leads to hyposialylation of cell membrane receptor, beta1-integrin. Hyposialylated beta1-integrin localized to internal vesicles that is restored upon supplementation with sialic acid. Fibronectin stimulation causes migration of hyposialylated beta1-integrin to the cell membrane and colocalization with focal adhesion kinase (FAK) leading to increased focal adhesion formation. This further activates FAK and Src, downstream signaling molecules and leads to increased cell adhesion. The mutation in GNE affects beta1-integrin-mediated cell adhesion process in GNE mutant cells. Activation of endoplasmic reticulum stress response due to accumulation of misfolded mutated GNE protein) [Grover 2014b]
Function in Homo sapiens: metabolism (bifunctional UDP-N-acetylglucosamine2-epimerase/N-acetylmannosamine kinase, GNE, is key sialic acid biosynthetic enzyme) [Grover 2014b]; in the dimeric state GNE possess only kinase activity, in the hexameric state it displays both the epimerase and kinase activities while no activity is observed when GNE is present as a monomer [Grover 2014b]; physiological function (biosynthesis of sialic acid is regulated by a 79-kDa bifunctional enzyme UDP-N-acetylglucosamine2-epimerase/N-acetylmannosamine kinase (GNE), consisting of N-terminal epimerase and C-terminal kinase domain. The epimerase domain converts UDP-GlcNAc to ManNAc and kinase domain phosphorylates ManNAc to ManNAc phosphate) [Grover 2014b]; malfunction (mutation M743T of enzyme GNE leads to GNE myopathy (i.e. hereditary inclusion body myopathy, HIBM), a unique muscle pathophysiology disorder) [Harazi 2017]; malfunction (defective GNE inhibition by CMP-Neu5Ac causes cytoplasmic accumulation and increased excretion of free sialic acid. Sialuria is an autosomal dominant disorder which is related to GNE mutation in one of the two arginine residues 263 and 266 (R263L, R266Q or R266W), the mutations in Arg263 and Arg266 can cause sialuria by hindering the enzyme inhibition through CMP-Neu5Ac binding) [Chen 2016]; metabolism (sialic acid biosynthesis in mammals starts by converting UDP-GluNAc into UDP and ManNAc, followed by phosphorylation of ManNAc at the sixth position, catalysis of both reactions is carried out by the bifunctional enzyme GNE. Regulation of cell-surface sialyation level by binding to the downstream product CMP-Neu5Ac. The feedback inhibition is highly positively cooperative and it does not affect the ManNAc kinase activity) [Chen 2016]; the comparison of the UDP-binding modes of the non-hydrolyzing and hydrolyzing UDP-GlcNAc epimerases might explain the mechanistic difference. While the epimerization reactions of both enzymes are similar, Arg113 and Ser302 of GNE are likely involved in product hydrolysis. Full-length modelling suggests a channel for ManNAc trafficking within the bifunctional enzyme, possible epimerase-kinase channel [Chen 2016]; physiological function (the bifunctional enzyme UDP-GlcNAc 2-epimerase/ManNAc kinase (GNE) plays a key role in sialic acid production. It is different from the non-hydrolyzing enzymes for bacterial cell wall biosynthesis, and it is feedback inhibited by the downstream product CMP-Neu5Ac. Being a key enzyme that catalyzes the rate-limiting step of sialic acid biosynthesis, GNE plays an important role in regulation of cell-surface sialyation level by binding to the downstream product CMP-Neu5Ac. Regulation of cell-surface sialyation level by binding to the downstream product CMP-Neu5Ac. The feedback inhibition is highly positively cooperative and it does not affect the ManNAc kinase activity. By mediating cell-cell recognition, sialic acids are important in the development of nervous system. Structure and biosynthesis of sialic acid, overview) [Chen 2016]
Function in Homo sapiens: malfunction (phenotype-genotype analysis of GNE myopathy index patients of a kohort, overview) [Cerino 2015]
Localisation in Homo sapiens: cytosol [Grover 2014a, Grover 2014b]; membrane [Grover 2014a]; Golgi membrane (cytoplasmic side of the Golgi membrane) [Grover 2014b]; nucleus [Grover 2014b]
Source tissue in Homo sapiens: HEK-293 cell [Moeller 2011, Grover 2014a]; adrenal gland [Yardeni 2011]; brain [Yardeni 2011]; colon [Yardeni 2011]; fibroblast [Yardeni 2011]; heart [Yardeni 2011]; kidney [Yardeni 2011]; leukocyte [Yardeni 2011]; liver [Yardeni 2011]; lung [Yardeni 2011]; quantitative real-time PCR.expression and tissue localization analysis of isozymes GNE1-GNE8, isozymes hGNE1 and hGNE6 is localized ubiquitously in all tissues examined [Yardeni 2011]; ovary [Yardeni 2011]; placenta [Yardeni 2011]; prostate [Yardeni 2011]; salivary gland [Yardeni 2011]; skeletal muscle [Yardeni 2011, Grover 2014b]; small intestine [Yardeni 2011]; spleen [Yardeni 2011]; testis [Yardeni 2011]; thymus [Yardeni 2011]; thyroid gland [Yardeni 2011]; trachea [Yardeni 2011]; uterus [Yardeni 2011]; neuron [Grover 2014b]
Variants in Homo sapiens: efficient metabolic oligosaccharide engineering of glycoproteins by GNE enzyme knockdown by specific shRNAs in HEK293 cells. Stable GNE knockout via RNAi dramatically increases incorporation of N-acetylmannosamine analogues into glycoproteins of HEK293 cells. By means of these GNE-deficient cells highly sialylated glycoproteins can efficiently be decorated with reactive functional groups, which can be employed in bioorthogonal functionalization strategies for fluorescence labelling or biotinylation [Moeller 2011]; D176V (naturally occuring mutation involved in hereditary inclusion body myopathy, the mutant enzyme shows 83% reduced UDP-N-acetyl alpha-D-glucosamine epimerase activity compared to the wild-type, N-acetyl mannosamine kinase activity is also reduced but to a lesser extent) [Grover 2014a]; endogenous GNE is knocked down in HEK-293 cells using GNE-specific shRNA [Grover 2014a]; V572L (naturally occuring mutation involved in hereditary inclusion body myopathy, the mutant enzyme shows 44% reduced UDP-N-acetyl alpha-D-glucosamine epimerase activity compared to the wild-type, N-acetyl mannosamine kinase activity is laos reduced to a higher extent) [Grover 2014a]; D143A (the GNE catalytic site mutant completely loses its activity) [Ko 2018]; D176V (naturally occuring mutation in hereditary inclusion body myopathy (GNE myopathy) patients, phenotype, detailed overview. The mutant enzyme shows 85% reduced activity of the epimerase compared to the wild-type enzyme) [Grover 2014b]; endogenous GNE is knocked down from normal HEK cells using shRNA, sialic acid quantitation in GNE overexpressed and knockdown cells, overview. Presence of r-wt-GNE and r-V572L-GNE proteins in nucleus while r-D176V-GNE primarily in the cytoplasm suggesting that mutation in the epimerase domain might prevent nuclear localization of GNE. Activation of endoplasmic reticulum stress response due to accumulation of misfolded mutated GNE protein. Hyposialylation caused due to mutation in GNE is affecting the membrane localization of beta1-integrin [Grover 2014b]; V572L (naturally occuring mutation in hereditary inclusion body myopathy (GNE myopathy) patients, phenotype, detailed overview. The mutant enzyme shows 44% reduced activity of the epimerase compared to the wild-type enzyme) [Grover 2014b]; M743T (a naturally occuring GNE myopathy mutant, located at the last exon 13 of the gene) [Harazi 2017]; D112A (site-directed mutagenesis, the mutant shows 97.7% reduced activity compared to the wild-type enzyme) [Chen 2016]
Variants in Homo sapiens: D143A (site-directed mutagenesis, inactive mutant) [Chen 2016]; E134A (site-directed mutagenesis, inactive mutant) [Chen 2016]; R113A (site-directed mutagenesis, inactive mutant) [Chen 2016]; S302A (site-directed mutagenesis, the mutant shows 87.1% reduced activity compared to the wild-type enzyme) [Chen 2016]; A287V (naturally occuring mutation, pathogenic variant with possible effect on splicing, severe phenotype) [Cerino 2015]; C612F (naturally occuring mutation, pathogenic variant without effect on splicing, severe phenotype) [Cerino 2015]; C617Y (naturally occuring mutation, pathogenic variant without effect on splicing, severe phenotype) [Cerino 2015]; D227Y (naturally occuring mutation, pathogenic variant without effect on splicing, severe phenotype) [Cerino 2015]; D239E (naturally occuring mutation, pathogenic variant with predicted deleterious effects on splicing, , mild phenotype) [Cerino 2015]; D239N (naturally occuring mutation, pathogenic variant with predicted deleterious effects on splicing, mild phenotype) [Cerino 2015]; D244V (naturally occuring mutation, pathogenic variant with predicted deleterious effects on splicing, moderate phenotype) [Cerino 2015]; D316H (naturally occuring mutation, pathogenic variant without effect on splicing, severe phenotype) [Cerino 2015]; E33G (naturally occuring mutation, pathogenic variant with predicted deleterious effects on splicing, severe phenotype) [Cerino 2015]; G237S (naturally occuring mutation, pathogenic variant with predicted deleterious effects on splicing, moderate phenotype) [Cerino 2015]; G395R (naturally occuring mutation, pathogenic variant, effect on splicing is uncertain, severe phenotype) [Cerino 2015]; G590R (naturally occuring mutation, pathogenic variant with possible effect on splicing, severe phenotype) [Cerino 2015]; G700R (naturally occuring mutation, pathogenic variant with predicted deleterious effects on splicing, severe phenotype) [Cerino 2015]; H179Q (naturally occuring mutation, pathogenic variant with possible effect on splicing, severe phenotype) [Cerino 2015]; H251P (naturally occuring mutation, pathogenic variant without effect on splicing, severe phenotype) [Cerino 2015]; K406N (naturally occuring mutation, pathogenic variant without effect on splicing, moderate phenotype) [Cerino 2015]; L682R (naturally occuring mutation, pathogenic variant without effect on splicing, severe phenotype) [Cerino 2015]; M60R (naturally occuring mutation, pathogenic variant with predicted deleterious effects on splicing, severe phenotype) [Cerino 2015]
Variants in Homo sapiens: M91V (naturally occuring mutation, pathogenic variant with predicted deleterious effects on splicing, mild phenotype) [Cerino 2015]; genotyping of GNE myopathy index patients of a kohort, overview. Functional analysis of possibly abnormal splicing caused by c.717T>G mutation using an in vitro minigene splicing assay. Phenotype modelling [Cerino 2015]; R512P (naturally occuring mutation, pathogenic variant without effect on splicing, moderate phenotype) [Cerino 2015]; R90X (naturally occuring mutation, pathogenic variant with possible effect on splicing, severe phenotype) [Cerino 2015]; Y465C (naturally occuring mutation, pathogenic variant with predicted deleterious effects on splicing, moderate phenotype) [Cerino 2015]
Subunits in Homo sapiens: isozyme sequence comparisons, secondary structures, and structure modeling, overview. Isozymes hGNE2 and hGNE7 display a 31-residue N-terminal extension compared to isozyme hGNE1, isozymes hGNE3 and hGNE8 contain a 53-residue N-terminal deletion and a 50-residue N-terminal extension compared to hGNE1 [Yardeni 2011]; x * 80000, recombinant wild-type and mutant enzymes, SDS-PAGE [Grover 2014a]; dimer [Ko 2018, Chen 2016]; the epimerase part of the bifunctional UDP-GlcNAc 2-epimerase/ManNAc kinase (GNE) folds into two Rossmann-like domains and forms dimers and tetramers [Ko 2018]; tetramer [Ko 2018]; in the dimeric state GNE possess only kinase activity, in the hexameric state it displays both the epimerase and kinase activities while no activity is observed when GNE is present as a monomer [Grover 2014b]; oligomer (x * 79000, SDS-PAGE) [Grover 2014b]; the full-length enzyme can form a dimer or tetramer, depending on the presence of UDP-GlcNAc and CMP-Neu5Ac. GNE forms a closed tetramer in the presence of UDP-GlcNAc and CMP-Neu5Ac. The complex crystal structure of the N-terminal epimerase part of human GNE shows a tetramer in which UDP binds to the active site and CMP-Neu5Ac binds to the dimer-dimer interface. The enzyme is locked in a tightly closed conformation. Each dimer further forms a tetramer with a crystallographic dyad-related dimer [Chen 2016]; tetramer (dimer of dimers) [Chen 2016]
Molecular weight in Homo sapiens: 80000 Da (x * 80000, recombinant wild-type and mutant enzymes, SDS-PAGE) [Grover 2014a]
pH optimum in Homo sapiens: 7.5 (assay at) [Chen 2016]
Temperature optimum in Homo sapiens: 37 °C (assay at) [Chen 2016]
Stability in Homo sapiens: the binding of UDP-GlcNAc to an allosteric site may stabilize the closed, active conformation of the enzyme, whereas the open form seems to be not active [Ko 2018]
Crystal structure in Homo sapiens: enzyme in complex with UDP-GlcNAc, X-ray diffraction crystal structure determination and analysis at 2.7 A resolution. Only UDP is observed in the active site of each monomer despite the use of UDP-GlcNAc in crystallization, presumably the substrate has been converted to ManNAc and UDP before it is trapped in the crystal [Chen 2016]
Cloning in Homo sapiens: gene GNE [Moeller 2011]; expression of recombinant wild-type and mutant enzymes [Grover 2014a]; gene gne, overexpresion of wild-type and mutant enzymes in HEK-293 cells, the endogenous GNE is knocked down in HEK-293 cells using GNE-specific shRNA [Grover 2014b]; gene gne, recombinant expression of N-terminally FLAG3-tagged wild-type and mutant M743T in HEK-293 cells [Harazi 2017]; gene gne, genotyping, transcriptional analysis of the GNE variant c.717T>G, recombinant expression of splicing mutant c.717T>G in HEK 293 cells [Cerino 2015]
Application in Homo sapiens: biotechnology (a GNE-deficient HEK293 cell line proves its potential for the production of glycoproteins with modified sialylation, gaining therapeutic and diagnostic glycoproteins, and efficient application of metabolic oligosaccharide engineering) [Moeller 2011]
Reaction and mechanism in Rattus norvegicus: UDP-N-acetyl-alpha-D-glucosamine + H2O = N-acetyl-D-mannosamine + UDP (the epimerase reaction is shown to proceed with a retention of stereochemistry at C-1, and the loss of UDP is found to occur via a C-O bond cleavage process. Results support a mechanism involving an anti-elimination of UDP followed by the syn-hydration of 2-acetamidoglucal) [Chou 2003]
Substrates and products in Rattus norvegicus: UDP-N-acetyl-alpha-D-glucosamine + H2O -> N-acetyl-alpha-D-mannosamine + UDP [Stäsche 1997, Hinderlich 1997, Chou 2003]; UDP-N-acetyl-alpha-D-glucosamine + H2O -> ? [Blume 2004]
Inhibitors (-) in Rattus norvegicus: CMP-N-acetylneuraminic acid [Hinderlich 1997]
KM in Rattus norvegicus: 11 mM for UDP-N-acetyl-alpha-D-glucosamine (pH 7.5, 37°C, hexamer) [Hinderlich 1997]; 0.026 mM for UDP-N-acetyl-alpha-D-glucosamine (pH 7.5, 37°C) [Chou 2003]
kcat in Rattus norvegicus: 0.33 s-1 for UDP-N-acetyl-alpha-D-glucosamine (pH 7.5, 37°C) [Chou 2003]
Localisation in Rattus norvegicus: cytosol [Stäsche 1997, Hinderlich 1997]
Source tissue in Rattus norvegicus: intestinal mucosa [Stäsche 1997]; liver [Stäsche 1997, Hinderlich 1997]; salivary gland [Stäsche 1997]
Subunits in Rattus norvegicus: dimer (2 * 75000, gel filtration) [Hinderlich 1997]; hexamer (6 * 75000, gel filtration) [Hinderlich 1997]
Molecular weight in Rattus norvegicus: 79000 Da (calculated from cDNA) [Stäsche 1997]; 75000 Da (monomer, SDS-PAGE, bifunctional enzymatic activity) [Hinderlich 1997]; 450000 Da (gel filtration, dimer. Dimer does not show UDP-GlcNAc 2-epimerase activity. Incubation of the dimer with UDP-N-acetylglucosamine leads to reassembly of the fully active hexamer) [Hinderlich 1997]; 450000 Da (gel filtration, hexamer, bifunctional enzyme complex) [Hinderlich 1997]
pH optimum in Rattus norvegicus: 8.5 (assay at) [Stäsche 1997]; 7.5 (assay at) [Hinderlich 1997, Chou 2003, Blume 2004]
Temperature optimum in Rattus norvegicus: 37 °C (assay at) [Stäsche 1997, Hinderlich 1997, Chou 2003, Blume 2004]
Storage in Rattus norvegicus: 4°C, limited stability upon storage at 4 °C. The enzymatic activity is lost upon centrifugal concentration using ultrafiltration [Chou 2003]
Cloning in Rattus norvegicus: recombinant bifunctional enzyme is expressed in COS7 cells [Stäsche 1997]; UDP-GlcNAc 2-epimerase/ManNAc kinase from rat is overexpressed in Spodoptera frugiperda cells (Sf9 cells) using a baculovirus expression system [Chou 2003]; functionally expressed in Escherichia coli, the yeast strains Saccharomyces cerevisiae and Pichia pastoris, and insect cells. In Escherichia coli, up to 2mg protein/l cell culture is expressed, in yeast cells 0.4mg/l, up to 100 mg/l, are expressed in insect cells. In all three cell systems, insoluble protein aggregates are also observed [Blume 2004]
Purification in Rattus norvegicus: using salmine sulfate precipitation and chromatography on phenyl-Sepharose, ATP-agarose, and Mono Q [Hinderlich 1997]; using a single ion exchange chromatographic step. The resulting protein is estimated to be 80% pure [Chou 2003]; purification from Escherichia coli results in 100 microgram/l pure and structurally intact protein. For insect cells, purification methods are established which result in up to 50 mg/l pure, soluble, and active protein [Blume 2004]
Reaction and mechanism in Neisseria meningitidis: UDP-N-acetyl-alpha-D-glucosamine + H2O = N-acetyl-D-mannosamine + UDP (the mechanism is proposed to involve an anti elimination of UDP to form 2-acetamidoglucal as an intermediate, followed by the syn addition of water) [Murkin 2004]
Substrates and products in Neisseria meningitidis: UDP-N-acetyl-alpha-D-glucosamine + H2O -> ? [Murkin 2004]
KM in Neisseria meningitidis: 1.49 mM for UDP-N-acetyl-alpha-D-glucosamine (wild-type, 37°C, pH not specified in the publication) [Murkin 2004]
kcat in Neisseria meningitidis: 4.7 s-1 for UDP-N-acetyl-alpha-D-glucosamine (wild-type, 37°C, pH not specified in the publication) [Murkin 2004]
Variants in Neisseria meningitidis: D100N (mutant is found to be significantly catalytically compromised (kcat reduced by 1000)) [Murkin 2004]; D131N (mutant is found to be significantly catalytically compromised (kcat reduced by 1000), 2-acetamidoglucal is released from the active site during catalysis, providing direct evidence that the enzyme is capable of catalyzing the anti elimination of UDP from UDP-GlcNAc) [Murkin 2004]; E122Q (mutant is found to be significantly catalytically compromised (kcat reduced by 1000), 2-acetamidoglucal is released from the active site during catalysis, providing direct evidence that the enzyme is capable of catalyzing the anti elimination of UDP from UDP-GlcNAc) [Murkin 2004]
Molecular weight in Neisseria meningitidis: 47000 Da (SDS-PAGE) [Murkin 2004]
Temperature optimum in Neisseria meningitidis: 37 °C (assay at) [Murkin 2004]
Cloning in Neisseria meningitidis: expressed as a His-tagged fusion protein in Escherichia coli [Murkin 2004]

Enzyme: EC 3.2.1.183: UDP-N-acetylglucosamine 2-epimerase (hydrolysing).
Class: Hydrolases > Glycosylases > Glycosidases, i.e. enzymes that hydrolyse O- and S-glycosyl compounds
Synonyms: GNE, neuC, SeMet UDP-GlcNAc 2-epimerase, siaA, UDP-GlcNAc 2-epimerase, UDP-GlcNAc 2-epimerase/ManNAc kinase, UDP-N-acetylglucosamine 2-epimerase, UDP-N-acetylglucosamine 2-epimerase/N-acetylmannosamine kinase, UDP-N-acetylglucosamine2-epimerase/N-acetylmannosamine kinase, uridine diphosphate-N-acetylglucosamine 2-epimerase/N-acetylmannosamine kinase
MetaCyc pathways: CMP-N-acetylneuraminate biosynthesis I (eukaryotes); CMP-N-acetylneuraminate biosynthesis II (bacteria)
KEGG pathways: Amino sugar and nucleotide sugar metabolism
Protein in Homo sapiens: studied in [Moeller 2011, Grover 2014a]; GNE (Q9Y223) (eight isoforms, hGNE1-hGNE8) [Yardeni 2011]; GNE (Q9Y223) [Ko 2018, Grover 2014b, Harazi 2017, Chen 2016, Cerino 2015]
Names used in Homo sapiens: GNE [Moeller 2011, Yardeni 2011, Grover 2014a, Ko 2018, Grover 2014b, Harazi 2017, Chen 2016, Cerino 2015]; UDP-N-acetylglucosamine 2-epimerase/N-acetylmannosamine kinase [Moeller 2011]; UDP-GlcNAc 2-epimerase [Yardeni 2011, Ko 2018, Chen 2016]; UDP-GlcNAc 2-epimerase/ManNAc kinase [Yardeni 2011, Harazi 2017, Chen 2016]; uridine diphosphate-N-acetylglucosamine 2-epimerase/N-acetylmannosamine kinase [Yardeni 2011]; UDP-N-acetylglucosamine2-epimerase/N-acetylmannosamine kinase [Grover 2014a, Grover 2014b]; bifunctional UDP-GlcNAc 2-epimerase/ManNAc kinase [Ko 2018]; bifunctional UDP-N-acetylglucosamine 2-epimerase/N-acetylmannosamine kinase (UniProt) [Ko 2018]; hydrolyzing epimerase [Ko 2018]; hydrolyzing UDP-GlcNAc 2-epimerase [Ko 2018]; cf. EC 2.7.1.60 [Ko 2018]; UDP-GlcNAc-2-epimerase/ManAc kinase (UniProt) [Ko 2018]; bifunctional enzyme UDP-Nacetylglucosamine 2-epimerase/N-acetylmannosamine kinase [Harazi 2017]; UDP-N-acetylglucosamine 2-epimerase/Nacetylmannosamine kinase [Harazi 2017]; bifunctional UDP-N-acetylglucosamine 2-epimerase/N-acetylmannosamine kinase [Cerino 2015]; UDP-GlcNAc-2-epimerase [Cerino 2015]; UDP-GlcNAc-2-epimerase/ManAc kinase [Cerino 2015]; uridine diphosphate-N-acetylglucosamine-2-epimerase [Cerino 2015]
Protein in Rattus norvegicus: studied in [Stäsche 1997, Hinderlich 1997, Chou 2003, Blume 2004]
Names used in Rattus norvegicus: UDP-GlcNAc 2-epimerase (bifunctional enzyme exhibiting UDP-N-acetylglucosamine 2-epimerase and N-acetylmannosamine kinase activity) [Stäsche 1997]; UDP-N-acetylglucosamine 2-epimerase [Stäsche 1997, Hinderlich 1997, Chou 2003]; UDP-GlcNAc 2-epimerase (bifunctional enzyme complex consisting of UDP-N-acetylglucosamine 2-epimerase and and N-acetylmannosamine kinase) [Hinderlich 1997]; UDP-GlcNAc 2-epimerase [Blume 2004]
Protein in Neisseria meningitidis: studied in [Murkin 2004]
Names used in Neisseria meningitidis: neuC [Murkin 2004]; siaA [Murkin 2004]; UDP-N-acetylglucosamine 2-epimerase [Murkin 2004]

References:
[Stäsche 1997] Stäsche, R.; Hinderlich, S.; Weise, C.; Effertz, K.; Lucka, L.; Moormann, P.; Reutter, W. A bifunctional enzyme catalyzes the first two steps in N-acetylneuraminic acid biosynthesis of rat liver. Molecular cloning and functional expression of UDP-N-acetyl-glucosamine 2-epimerase/N-acetylmannosamine kinase (1997), J. Biol. Chem., 272, 24319-24324.
[Hinderlich 1997] Hinderlich, S.; Stäsche, R.; Zeitler, R.; Reutter, W. A bifunctional enzyme catalyzes the first two steps in N-acetylneuraminic acid biosynthesis of rat liver. Purification and characterization of UDP-N-acetylglucosamine 2-epimerase/N-acetylmannosamine kinase (1997), J. Biol. Chem., 272, 24313-24318.
[Chou 2003] Chou, W.K.; Hinderlich, S.; Reutter, W.; Tanner, M.E. Sialic acid biosynthesis: stereochemistry and mechanism of the reaction catalyzed by the mammalian UDP-N-acetylglucosamine 2-epimerase (2003), J. Am. Chem. Soc., 125, 2455-2461.
[Murkin 2004] Murkin, A.S.; Chou, W.K.; Wakarchuk, W.W.; Tanner, M.E. Identification and mechanism of a bacterial hydrolyzing UDP-N-acetylglucosamine 2-epimerase (2004), Biochemistry, 43, 14290-14298.
[Blume 2004] Blume, A.; Ghaderi, D.; Liebich, V.; Hinderlich, S.; Donner, P.; Reutter, W.; Lucka, L. UDP-N-acetylglucosamine 2-epimerase/N-acetylmannosamine kinase, functionally expressed in and purified from Escherichia coli, yeast, and insect cells (2004), Protein Expr. Purif., 35, 387-396.
[Moeller 2011] Moeller, H.; Boehrsch, V.; Lucka, L.; Hackenberger, C.P.; Hinderlich, S. Efficient metabolic oligosaccharide engineering of glycoproteins by UDP-N-acetylglucosamine 2-epimerase/N-acetylmannosamine kinase (GNE) knock-down (2011), Mol. Biosyst., 7, 2245-2251.
[Yardeni 2011] Yardeni, T.; Choekyi, T.; Jacobs, K.; Ciccone, C.; Patzel, K.; Anikster, Y.; Gahl, W.A.; Kurochkina, N.; Huizing, M. Identification, tissue distribution, and molecular modeling of novel human isoforms of the key enzyme in sialic acid synthesis, UDP-GlcNAc 2-epimerase/ManNAc kinase (2011), Biochemistry, 50, 8914-8925.
[Grover 2014a] Grover, S.; Arya, R. Role of UDP-N-acetylglucosamine2-epimerase/N-acetylmannosamine kinase (GNE) in beta1-integrin-mediated cell adhesion (2014), Mol. Neurobiol., 50, 257-273.
[Ko 2018] Ko, T.P.; Lai, S.J.; Hsieh, T.J.; Yang, C.S.; Chen, Y. The tetrameric structure of sialic-acid-synthesizing UDP-GlcNAc 2-epimerase from Acinetobacter baumannii a comparative study with human GNE (2018), J. Biol. Chem., 293, 10119-10127 .
[Grover 2014b] Grover, S.; Arya, R. Role of UDP-N-acetylglucosamine2-epimerase/N-acetylmannosamine kinase (GNE) in beta-integrin-mediated cell adhesion (2014), Mol. Neurobiol., 50, 257-273 .
[Harazi 2017] Harazi, A.; Becker-Cohen, M.; Zer, H.; Moshel, O.; Hinderlich, S.; Mitrani-Rosenbaum, S. The interaction of UDP-N-acetylglucosamine 2-epimerase/N-acetylmannosamine kinase (GNE) and alpha-actinin 2 is altered in GNE myopathy M743T mutant (2017), Mol. Neurobiol., 54, 2928-2938 .
[Chen 2016] Chen, S.C.; Huang, C.H.; Lai, S.J.; Yang, C.S.; Hsiao, T.H.; Lin, C.H.; Fu, P.K.; Ko, T.P.; Chen, Y. Mechanism and inhibition of human UDP-GlcNAc 2-epimerase, the key enzyme in sialic acid biosynthesis (2016), Sci. Rep., 6, 23274 .
[Cerino 2015] Cerino, M.; Gorokhova, S.; Behin, A.; Urtizberea, J.A.; Kergourlay, V.; Salvo, E.; Bernard, R.; Levy, N.; Bartoli, M.; Krahn, M. Novel pathogenic variants in a french cohort widen the mutational spectrum of GNE myopathy (2015), J. Neuromuscul. Dis., 2, 131-136 .